Reaction: 2,3-dimethyl-6-phytylbenzene-1,4-diol (MNXM4266) = gamma-tocopherol (MNXM733034)
Mass and charge balanced.
Compounds:
- 2,3-dimethyl-6-phytylbenzene-1,4-diol (MNXM4266; chebi:75921), C28H48O2, charge 0, SMILES CC1=C(O)C=C(C/C=C(\C)CCC[C@H](C)CCC[C@H](C)CCCC(C)C)C(O)=C1C
- gamma-tocopherol (MNXM733034; chebi:18185), C28H48O2, charge 0, SMILES CC1=C(O)C=C2CC[C@@](C)(CCC[C@H](C)CCC[C@H](C)CCCC(C)C)OC2=C1C

The same reaction in each source database:
- KEGG: 2,3-Dimethyl-5-phytylquinol <=> gamma-Tocopherol
- MetaCyc: gamma-tocopherol <= 2,3-dimethyl-6-phytyl-1,4-benzoquinol
- Rhea: gamma-tocopherol = 2,3-dimethyl-6-phytylbenzene-1,4-diol
- ModelSEED: 2,3-Dimethyl-5-phytylquinol = gamma-Tocopherol

Names: gamma-tocopherol lyase (decyclizing); R07502; RXN-2543.d; tocopherol cyclase
EC numbers: 5.5.1.24 (tocopherol cyclase)
Source identifiers: KEGG R07502, MetaCyc RXN-2543, Rhea 37983, ModelSEED rxn07333, ModelSEED rxn23798
MetaNetX MNXR146509
